A lipid-related gene of Rattus norvegicus (LIPID MAPS Proteome Database).

EC Number: 3.1.1.2
Summary: may protect LDL and HDL from oxidation and provide protection against atherosclerosis [RGD, Feb 2006]
Catalytic Activity: An aryl dialkyl phosphate + H(2)O = dialkyl phosphate + an aryl alcohol.
Catalytic Activity: An N-acyl-L-homoserine lactone + H(2)O = an N- acyl-L-homoserine.
Catalytic Activity: A phenyl acetate + H(2)O = a phenol + acetate.
Cofactor: Name=Ca(2+); Xref=ChEBI:CHEBI:29108; Evidence= ; Note=Binds 2 calcium ions per subunit. ;
Function: Hydrolyzes the toxic metabolites of a variety of organophosphorus insecticides. Capable of hydrolyzing a broad spectrum of organophosphate substrates and lactones, and a number of aromatic carboxylic acid esters. Mediates an enzymatic protection of low density lipoproteins against oxidative modification (By similarity)
Ptm: Glycosylated
Ptm: The signal sequence is not cleaved.
Similarity: Belongs to the paraoxonase family
Subcellular Location: Secreted, extracellular space.
Subunit: Homodimer. Interacts with CLU (By similarity)
Tissue Specificity: Plasma. Associated with HDL.
KEGG pathways: Metabolic pathways
GO function: aryldialkylphosphatase activity (ISS); arylesterase activity (ISS); calcium ion binding (ISS); phospholipid binding (IEA)
GO process: aromatic compound catabolic process (IEA); carboxylic acid catabolic process (IEA); dephosphorylation (IDA); lipid metabolic process (IEP); organophosphate catabolic process (IEA); phosphatidylcholine metabolic process (IEA); positive regulation of binding (IEA); positive regulation of cholesterol efflux (IEA); positive regulation of transporter activity (IEA); response to fatty acid (IEP); response to fluoride (IDA); response to nutrient levels (IEP); response to toxic substance (IEA)
GO component: blood microparticle (IEA); extracellular space (IDA); extracellular vesicular exosome (IEA); intracellular membrane-bounded organelle (IDA); spherical high-density lipoprotein particle (IEA)
Domains: Arylesterase; Paraoxonase1; Six-bladed beta-propeller, TolB-like

Name of this entry: Pon1, paraoxonase 1 (Rattus norvegicus).